Kinetic measurements of one enzymatic reaction
Pseudomonas sp.: 3alpha-hydroxysteroid dehydrogenase (B-specific) (EC 1.1.1.50).
  - forward direction; pH 7; concentration(NADH) 0.0002 M, Km(20alpha-Hydroxy-5beta-pregnan-3-one) 2.35e-05 M, Vmax 0.00025 mol s^-1 g^-1
Also curated for: Pseudomonas sp. EC 1.1.1.50 3alpha-hydroxysteroid dehydrogenase (B-specific) (PMID 8944761).

Reaction: NADH + H+ + 20alpha-Hydroxy-5beta-pregnan-3-one <-> NAD+ + 5beta-Pregnanediol (SABIO-RK)
MetaNetX Reaction: MNXR172856